Organism: Homo sapiens
Source: kinase.com, family

Members (4):
EIF2AK1, EIF2AK2, EIF2AK3, EIF2AK4

Category: PEK